PLB2 (Lysophospholipase 2, Q03674), Saccharomyces cerevisiae S288c

Lipid metabolism enzyme curated in SwissLipids (SLP:000000121). Curated reactions: 4.

- 1-hexadecanoyl-sn-glycero-3-phosphoethanolamine + H2O => hexadecanoate + sn-glycero-3-phosphoethanolamine + H+ [RHEA:40892]
- 1-hexadecanoyl-sn-glycero-3-phosphocholine + H2O => sn-glycerol 3-phosphate + hexadecanoate + H+ [RHEA:40436]
- H2O + 1-hexadecanoyl-sn-glycero-3-phospho-L-serine => H+ + hexadecanoate + sn-glycero-3-phosphoserine [RHEA:44553]
- 1,2-dihexadecanoyl-sn-glycero-3-phosphocholine + H2O => 1-hexadecanoyl-sn-glycero-3-phosphocholine + hexadecanoate + H+ [RHEA:41224]